An enzyme class
Reactions measured:
- L-Serine + Indole <-> H2O + L-Tryptophan
- L-Serine + (3-Indolyl)-glycerol phosphate <-> H2O + L-Tryptophan + Glyceraldehyde 3-phosphate
- L-Serine + (3-Indolyl)-glycerol phosphate <-> D-Glyceraldehyde 3-phosphate + H2O + L-Tryptophan
- (3-Indolyl)-glycerol phosphate <-> D-Glyceraldehyde 3-phosphate + Indole

EC 4.2.1.20, tryptophan synthase (SABIO-RK enzyme)
Other names: L-serine hydro-lyase [adding 1-C-(indol-3-yl)glycerol 3-phosphate, L-tryptophan and glyceraldehyde-3-phosphate-forming]; L-tryptophan synthetase; indoleglycerol phosphate aldolase; tryptophan desmolase; tryptophan synthetase; L-serine hydro-lyase (adding indoleglycerol-phosphate)
Class: Lyases > Carbon-oxygen lyases > Hydro-lyases